NFKB2 (nuclear factor of kappa light polypeptide gene enhancer in B-cells 2 (p49/p100))
Signalling relations curated in SPIKE. Organism: Homo sapiens.

- Member of: NFkB_sub_I (family)
- Upstream: MYC inhibits (-) NFKB2 by transcription regulation. MYC putative target genes [Zeller 2006, PMID 17093053]
- Upstream: NKRF inhibits (-) NFKB2 [Nourbakhsh 1999, PMID 10562553]
- Upstream: CHUK activates (+) NFKB2 by phosphorylation [Bonizzi 2004, PMID 15145317]
- Upstream: BCL3 activates (+) NFKB2 by physical interaction [Perkins 2007, PMID 17183360]
- Upstream: TLX1 regulates (effect not stated) NFKB2 by transcription regulation [Hoffmann 2004, PMID 15384172]
- Upstream: NFkB activates (+) NFKB2 by transcription regulation [lombardi l 1995, PMID 7541912]
- Interacts with: EFTUD2 (Y2H) [PMID 14743216, 17145710]; RUVBL1 (Y2H) [PMID 14743216, 17145710]; REL (Y2H) [PMID 14743216, 15140884, 17145710]; RELA (Y2H) [PMID 8152812, 14743216, 17145710]; RELB (Y2H) [PMID 11687592, 14743216, 17145710]; TIMM50 [PMID 14743216]; RARS1 (Y2H) [PMID 14743216, 17145710]; HADHB (Y2H) [PMID 14743216, 17145710]; PRIM1 [PMID 14743216]; PRKDC (Y2H) [PMID 14743216, 17145710]; USP9X (Y2H) [PMID 14743216, 17145710]; PSMD11 (Y2H) [PMID 14743216, 17145710]; PSMD13 (Y2H) [PMID 14743216, 17145710]; PSMC1 (Y2H) [PMID 14743216, 17145710]; PSMC5 (Y2H) [PMID 14743216, 17145710]; PSMC6 (Y2H) [PMID 14743216, 17145710]; PSMD1 (Y2H) [PMID 14743216, 17145710]; PSMD2 (Y2H) [PMID 14743216, 17145710]; PSMD3 (Y2H) [PMID 14743216, 17145710]; PSMD7 (Y2H) [PMID 14743216, 17145710]; PSMA3 (Y2H) [PMID 14743216, 17145710]; PSMA6 (Y2H) [PMID 14743216, 17145710]; PSMB5 (Y2H) [PMID 14743216, 17145710]; HSPA1L (Y2H) [PMID 14743216, 17145710]; CAD (Y2H) [PMID 14743216, 17145710]
- Interacts with: TUBB4A (IP) [PMID 14743216]; POLRMT (Y2H) [PMID 14743216, 17145710]; PPP2R1A (Y2H) [PMID 14743216, 17145710]; PPP2R1B (Y2H) [PMID 14743216, 17145710]; HSPA9 (Y2H) [PMID 14743216, 17145710]; BTRC (Y2H) [PMID 14743216, 17145710]; EEF1A2 (Y2H) [PMID 14743216, 17145710]; HSPA1A (Y2H) [PMID 14743216, 17145710]; MYLK2 (Y2H) [PMID 14743216, 17145710]; NUCLEOLIN (IP) [PMID 14743216]; GTF3C1 (Y2H) [PMID 14743216, 17145710]; CKB (Y2H) [PMID 14743216, 17145710]; IQGAP1 (Y2H) [PMID 14743216, 17145710]; TUBB [PMID 14743216]; UBC (IP) [PMID 14743216]; SUMO1 (IP) [PMID 18617892]; DHX9 (Y2H) [PMID 14743216, 17145710]; XRCC5 (Y2H) [PMID 14743216, 17145710]; MATR3 (Y2H) [PMID 14743216, 17145710]; HNRNPM [PMID 14743216]; BAG2 (Y2H) [PMID 14743216, 17145710]; EIF4G1 [PMID 14743216]; RUVBL2 (Y2H) [PMID 14743216, 17145710]; TUBGCP2 (Y2H) [PMID 14743216, 17145710]; HNRNPH1 (Y2H) [PMID 14743216, 17145710]
- Interacts with: IKBKG (Y2H) [PMID 14743216, 17145710]; MAP3K14 (Y2H) [PMID 14743216, 17145710]; IARS1 (Y2H) [PMID 14743216, 17145710]; KRT10 (IP) [PMID 14743216]; POP5 [PMID 14743216]; DDX21 (Y2H) [PMID 14743216, 17145710]; ILF2 (Y2H) [PMID 14743216, 17145710]; HNRNPC (Y2H) [PMID 14743216, 17145710]; ACTG1 (IP) [PMID 14743216]; MAP3K8 (Y2H) [PMID 14743216, 17145710]; DAP3 (Y2H) [PMID 14743216, 17145710]; GLG1 (Y2H) [PMID 14743216, 17145710]; DNAJA3 (Y2H) [PMID 14743216, 17145710]; RPS5 (Y2H) [PMID 14743216, 17145710]; RPS4X (Y2H) [PMID 14743216, 17145710]; RPS3A (Y2H) [PMID 14743216, 17145710]; RPS11 (Y2H) [PMID 14743216, 17145710]; RPS10 (Y2H) [PMID 14743216, 17145710]; RPS13 (Y2H) [PMID 14743216, 17145710]; RPS14 (Y2H) [PMID 14743216, 17145710]; RPS8 (Y2H) [PMID 14743216, 17145710]; RPS3 (Y2H) [PMID 14743216, 17145710]; RPLP2 (Y2H) [PMID 14743216, 17145710]; RPS27 (Y2H) [PMID 14743216, 17145710]; RPS24 (Y2H) [PMID 14743216, 17145710]
- Interacts with: RPS27A [PMID 14743216]; RPS15A (Y2H) [PMID 14743216, 17145710]; RPS16 (Y2H) [PMID 14743216, 17145710]; RPS18 (Y2H) [PMID 14743216, 17145710]; RPS19 (Y2H) [PMID 14743216, 17145710]; RPL18 (Y2H) [PMID 14743216, 17145710]; RPL6 (Y2H) [PMID 14743216, 17145710]; RPL7A (Y2H) [PMID 14743216, 17145710]; RPL7 (Y2H) [PMID 14743216, 17145710]; RPL11 (IP) [PMID 14743216]; RPL13 (Y2H) [PMID 14743216, 17145710]; RPL30 [PMID 14743216]; MARS1 (Y2H) [PMID 14743216, 17145710]; CCT3 (Y2H) [PMID 14743216, 17145710]; SKP1 (Y2H) [PMID 14743216, 17145710]; EPRS1 (Y2H) [PMID 14743216, 17145710]; SMARCA4 (Y2H) [PMID 14743216, 17145710]; HSPA6 (Y2H) [PMID 14743216, 17145710]; HADH [PMID 14743216]; BRINP1 [PMID 14743216]; CHUK (Y2H) [PMID 14743216, 17145710]; HNRNPU (Y2H) [PMID 14743216, 17145710]; FBXW7 (Y2H) [PMID 14743216, 17145710]; HSP90AB1 (IP) [PMID 14743216]; FBXW11 (Y2H) [PMID 14743216, 17145710]
- Interacts with: H2BC3 (Y2H) [PMID 14743216, 17145710]; TRAF3 (Y2H) [PMID 14743216, 17145710]; EPPK1 (Y2H) [PMID 14743216, 17145710]; TTK [PMID 14743216]; TUBA3C (Y2H) [PMID 14743216, 17145710]; GLUL [PMID 14743216]; HSP90AA1 (Y2H) [PMID 14743216, 17145710]; GTF2I (Y2H) [PMID 14743216, 17145710]; TFG (Y2H) [PMID 14743216, 17145710]; PRPF8 (IP) [PMID 14743216]; TUBB6 (Y2H) [PMID 14743216, 17145710]; NFKB1 (Y2H) [PMID 14743216, 17145710]; GEMIN4 (Y2H) [PMID 14743216, 17145710]; NKRF (IP) [PMID 10562553]; HSPA5 (Y2H) [PMID 14743216, 17145710]; HSPA8 (Y2H) [PMID 14743216, 17145710]; CALM3 (IP) [PMID 14743216]; CLTC (Y2H) [PMID 14743216, 17145710]; MYBBP1A (IP) [PMID 14743216]; FAS [PMID 14743216]; FASN (Y2H) [PMID 14743216, 17145710]; SFPQ (Y2H) [PMID 14743216, 17145710]; SNAP91 [PMID 14743216]; DYNC1H1 (Y2H) [PMID 14743216, 17145710]; IKBKB (Y2H) [PMID 14743216, 17145710]
- Interacts with: LGALS3BP (Y2H) [PMID 14743216, 17145710]; USP2 [PMID 14743216]; CCAR2 (Y2H) [PMID 14743216, 17145710]; DDX3X (Y2H) [PMID 14743216, 17145710]; AIFM1 (Y2H) [PMID 14743216, 17145710]; DSP (Y2H) [PMID 14743216, 17145710]; TUBA1A [PMID 14743216]; PFKL (IP) [PMID 14743216]; DNAJA1 (Y2H) [PMID 14743216, 17145710]; PABPC1 (Y2H) [PMID 14743216, 17145710]; TUBB2B (Y2H) [PMID 14743216, 17145710]; NFKB2 [PMID 14743216]; NFKB2 [PMID 14743216]; NFKBIB (Y2H) [PMID 14743216, 17145710]; NFKBIA (Y2H) [PMID 14743216, 17145710]; NFKBIE (Y2H) [PMID 9135156, 14743216, 17145710]; SEC16A (Y2H) [PMID 14743216, 17145710]; TNIP2 (Y2H) [PMID 14743216, 17145710]; PARP1 (Y2H) [PMID 14743216, 17145710]; HADHA (Y2H) [PMID 14743216, 17145710]; MYH9 (Y2H) [PMID 14743216, 17145710]; CROT [PMID 14743216]; PELP1 [PMID 14743216]; TNIP1 (Y2H) [PMID 14743216, 17145710]; ACTB (Y2H) [PMID 17145710]